Complex: Hemoglobin HbF Variant 2 complex
Organism: Homo sapiens
Complex Portal accession: CPX-2933
Also called: fetal hemoglobin HbF complex; HBA1-HBG2 complex; HBA1-HBG2 heterotetramer; 2xHBA2:2xHBG2; HBA2-HBG2 complex; HBA2-HBG2 heterotetramer; HBA-HBG complex
Assembly: Heterotetramer

Fetal hemoglobin (HbF) complex is expressed in the fetal liver from around 9 weeks gestation until 4-5 week after birth. It can be detected for up to 6 months after birth. Binds and transports oxygen and carbon dioxide to/from the peripheral tissues. It replaces embryonic hemoglobins Gower-1 (CPX-2928) and hemoglobin HbE (Gower-2) (CPX-2927).

Properties: Two alpha chains and two gamma chains. Each chain has a heme b group attached to it containing either an Fe2+ or Fe3+ ion. Oxygen only binds to Fe2+ ions, not Fe3+ ions. CO2 binds directly to the protein chains and therefore does not compete with oxygen binding. Acetylation of Gly-2 converts Hb F to the minor Hb F1. MW = 64 kD

Gene Ontology: oxygen transporter activity (GO:0005344); carbon dioxide transport (GO:0015670); oxygen transport (GO:0015671); hemoglobin complex (GO:0005833); carbon dioxide binding (GO:1902670); oxygen binding (GO:0019825)

Components:
heme (CHEBI:30413), 4 copies
HBG2 (Hemoglobin subunit gamma-2, UniProt P69892), 2 copies
HBA1 (Hemoglobin subunit alpha, UniProt P69905), 2 copies

Disease: Hereditary persistence of fetal hemoglobin - beta-thalassemia (HPFH) [MONDO:0018749]: Characterized by high hemoglobin (Hb) F levels and an increased number of fetal-Hb-containing-cells.; Heinz body anemia [MONDO:0007705]: a form of nonspherocytic hemolytic anemia of Dacie type I.; Alpha-thalassemia [MONDO:0011399]: Alpha-thalassemia is an inherited hemoglobinopathy characterized by impaired synthesis of alpha-globin chains leading to a variable clinical picture depending on the number of affected alleles. The disease can be classified into clinical subtypes of increasing severity: silent alpha thalassemia, alpha thalassemia trait (or alpha thalassemia minor), hemoglobin H disease (HbH, [Orphanet:93616]), and Hb Bart's hydrops fetalis [Orphanet:163596]. A rare form called alpha-thalassemia-intellectual deficit syndrome linked to chromosome 16 (16p13.3) has also been identified. Alpha thalassemia trait causes microcytosis and hypochromia with absent or mild anemia (often detected on routine blood tests), generally with no other symptoms. HbH patients develop moderate hemolytic anemia with variable amounts of HbH along with occasionally severe splenomegaly, sometimes complicated by hypersplenism. Hb Bart's hydrops fetalis involves a severe deficiency in alpha-globin with serious developmental implications. Alpha-thalassemia-intellectual deficit syndrome is characterized by very mild to severe anemia associated with developmental abnormalities.; Hemoglobinopathy Toms River [MONDO:0017238]: a form of neonatal cyanosis, characterized by symptoms in the fetus and neonate. Caused by a defect in the fetal hemoglobin chain, which causes reduced affinity for oxygen due to steric inhibition of oxygen binding and/or due to increased oxidation of the fetal hemoglobin molecule to methemoglobin (Hb FM). Some patients develop anemia resulting from increased destruction of red cells containing abnormal or unstable hemoglobin. Resolves spontaneously by 5 to 6 months of age or earlier, as the adult beta-globin (HBB) chain is produced and replaces the fetal gamma-globin chain.
PDB structures: 4mqj, 1fdh
Evidence: physical interaction evidence used in manual assertion (ECO:0000353); intact:EBI-8660961
References: PMID 19740759, PMID 881729